flumetralin
Danio rerio, Comparative Toxicogenomics Database, MeSH C000617134

Flumetralin results in decreased expression of mRNA:
- vtg1, vtg2 (PMID 33352482)

Interactions in context:
- flumetralin inhibits the reaction [[6-fluorotestosterone co-treated with Norgestrel] binds to and results in increased activity of AR protein] (PMID 33049310)
- flumetralin binds to and results in increased activity of ESR1 protein (PMID 33049310)
- flumetralin binds to and results in increased activity of ESR2B protein (PMID 33049310)
- flumetralin binds to and results in increased activity of THRAA protein (PMID 33049310)
- flumetralin binds to and results in increased activity of THRB protein (PMID 33049310)
